Category: EH Domain-containing Protein 1 (ETMP1)
Organism: Homo sapiens
Source: TCDB, family

Members (2):
- EHD1, VAV2